MNXR163026: reaction in the MetaNetX namespace

Reaction: P1,P3-Bis(5-adenosyl) triphosphate + H2O = ADP + AMP
Not balanced or not checked.

The same reaction in each source database:
- BiGG TPHAP: ADP C10H12N5O10P2 + AMP C10H12N5O7P + 5 H+ = H2O H2O + P1,P3-Bis(5-adenosyl) triphosphate
